Ortholog: glucagon receptor
KEGG ortholog K04583
Symbol: GCGR

[Pathways]
Neuroactive ligand-receptor interaction (map04080)
Hormone signaling (map04081)
Glucagon signaling pathway (map04922)

[Diseases]
Mahvash disease (H02787)

[Functional classification]
KEGG Orthology (KO) > Brite Hierarchies > Protein families: signaling and cellular processes > G protein-coupled receptors
G protein-coupled receptors > Secretin receptor family > Pancreatic peptide > Glucagon

[Genes in model organisms]
Homo sapiens (human): GCGR
Mus musculus (house mouse): Gcgr
Rattus norvegicus (rat): Gcgr
Danio rerio (zebrafish): gcgra, gcgrb

[Cross-references]
GO: 0004967

[References]
Jelinek LJ et al. Expression cloning and signaling properties of the rat glucagon receptor. Science 259:1614-6 (1993) PMID:8384375
